EC 4.2.99.18: DNA-(apurinic or apyrimidinic site) lyase (BRENDA) (part 1 of 21)
Reaction: the C-O-P bond 3' to the apurinic or apyrimidinic site in DNA is broken by a beta-elimination reaction, leaving a 3'-terminal unsaturated sugar and a product with a terminal 5'-phosphate
Class: Lyases > Carbon-oxygen lyases > Other carbon-oxygen lyases
Synonyms: 8-oxoG DNA glycosylase, abasic (AP)-endonuclease, abasic endonuclease, AdAPE1/Ref-1, Af0371, Afogg enzyme, AP 1, AP DNA endonuclease 1, AP Dnase, AP endo, AP endonuclease, AP endonuclease 1, AP endonuclease Ape1, AP endonuclease Class I, AP endonuclease I, AP lyase, AP site-DNA 5'-phosphomonoester-lyase, AP-endonuclease, AP-endonuclease 1, AP-endonuclease 2, AP-lyase, Ap1, Ap2, Ape, APE-1, APE/Ref-1, APE1, APE1/Ref-1, Ape1L, Ape2, APEN, APEX nuclease, APEX1, APLM, APN, APN-1, APN1, apurinic DNA endonuclease, apurinic endodeoxyribonuclease, apurinic endonuclease, apurinic endonuclease 1, apurinic-apyrimidinic DNA endonuclease, apurinic-apyrimidinic endodeoxyribonuclease, apurinic-apyrimidinic endonuclease, apurinic-apyrimidinic endonuclease 1, apurinic-apyrimidinic endonuclease I, apurinic/apyrimidic endonuclease 1, apurinic/Apyrimidinic (AP) endonuclease 1, apurinic/apyrimidinic AP endonuclease, apurinic/apyrimidinic DNA endonuclease 1, apurinic/apyrimidinic endonuclease, apurinic/apyrimidinic endonuclease 1, apurinic/apyrimidinic endonuclease 1/redox factor-1, apurinic/apyrimidinic endonuclease APE1, apurinic/apyrimidinic endonuclease-1, apurinic/apyrimidinic endonuclease-1/Redox factor-1, apurinic/apyrimidinic endonuclease/redox effector factor-1, Apurinic/apyrimidinic endonuclease1/redox factor 1, apurinic/apyrimidinic endonuclease1/redox factor-1, apurinic/apyrimidinic lyase, apurinic/apyrimidinic site lyase, apurinic/apyrimidinic specific endonuclease, apyrimidinic endonuclease, archaeal GO glycosylase, BAP1, class II AP endonuclease LMAP, class II apurinic/apyrimidinic(AP)-endonuclease, deoxyribonuclease (apurinic or apyrimidinic), DNA lyase, DNA polymerase X, DNA-(apurinic or apyrimidinic site) lyase, E. coli endonuclease III, EC 3.1.25.2, EcoNth, Endo III, Endodeoxyribonuclease, endodeoxyribonuclease III, EndoIV, endonuclease III, endonuclease IV, endonuclease VI, endonuclease VIII, Escherichia coli endonuclease III, EXO-3, ExoA, ExoA type AP endonuclease, ExoIII, HAP1, HAP1h, hAPE, hAPE1, hNTH, hNTH1, hOgg1 protein, human apurinic/apyrimidinic endonuclease, human apurinic/apyrimidinic endonuclease 1, Kae1, KsgA, LplExo, Micrococcus luteus UV endonuclease, MJ0724, mjOgg, MMH, More, mtAPE, multi-functional apyrimidinic endonuclease1/redox factor-1, N-glycosylase AP lyase, N-glycosylase apurinic/apyrimidinic lyase, NapE, Nei, Nfo, Ntg1, Ntg1p, Ntg2, Ntg2p, NTH1, nuclease SmnA, nuclease, apurinic endodeoxyribo-, nuclease, apurinic-apyrimidinic endodeoxyribo-, nuclease, endodeoxyribo-, III, Ogg2, oxoG DNA glycosylase, Pa-AGOG, Pa-AGOG DNA glycosylase, PAE2237, PaKae1, PALF, pE296R, PF0258, phage-T4 UV endonuclease, redox factor-1, redox factor-1:Ref-1, Ref-1, REF-1 protein, Ref1, Smx nuclease, TvoExo, UL30, UV endo V, UV endonuclease, UV endonuclease V, X-ray endonuclease III, ZAP1, zApe

Protein:
- Micrococcus luteus, Tequatrovirus T4, Bacillus subtilis, Mammalia, Escherichia coli, Rattus norvegicus, Saccharomyces cerevisiae, Saccharomyces cerevisiae D273-10B/A1, Daucus carota, Phaseolus coccineus, Desulfotomaculum nigrificans, Hordeum vulgare, Mus musculus, Geobacillus stearothermophilus, Homo sapiens, Drosophila melanogaster, Chlamydomonas reinhardtii, Bos taurus, Escherichia coli B, Caenorhabditis elegans, Leishmania major, Lactiplantibacillus plantarum, Thermoplasma volcanium, Neisseria meningitidis, Pyrococcus abyssi, Escherichia coli BW565DE3, Human alphaherpesvirus 1, Danio rerio, Bacillus subtilis PS832, Escherichia coli KSR7, African swine fever virus, Cricetulus griseus, Trypanosoma brucei, Trypanosoma brucei 449, Triticum aestivum [Bailly 1989a, Kim 1988, Grafstrom 1982a, Whisstock 2000, Hatahet 1994, Thibodeau 1980a, Thibodeau 1980b, Ivanov 1988, Verly 1981, Brictreux-Gregoire 1983, Foury 1982, Talpaert-Borle 1982, Sako 1981, Thibodeau 1977, Takeshita 1982, Sako 1984, Bailly 1989b, Sachulova 1978, Nes 1980a, Bibor 1978, Inoue 1978, Shaper 1982, Armel 1984, Spiering 1986, Sako 1980]
- further papers [Frost 1984, Nes 1980b, Doetsch 1986, Warner 1981, Malvy 1990, Grafstrom 1982b, Beloglazova 1997, Chaudhry 1997, Chaudhry 1995, Eide 2001, Grosch 1999, Ishchenko 2003, Lebedeva 2002, Lucas 1999, Marenstein 2003, Meadows 2003, Mguyen 2000, Micolas 1998, Pope 2002, Purmal 1996, Tom 2001, Unk 2000, Xu 2003, Xu 1998, Yoshida 2003]
- further papers [You 1998, Grafstrom 1982c, Luo 2004, Greenberg 2004, Mundle 2004, Lindahl 2004, Marenstein 2004, Cistulli 2004, Shatilla 2005, Ali 2005, Salas-Pacheco 2005, Katafuchi 2004, Watanabe 2005, Xia 2005, Gallego 2005, Wang 2004, Beloglazova 2004, Gros 2004, Sukhanova 2005, Chang 2005, Doi 2006, Izumi 2005, Dyrkheeva 2006, Kaneda 2006, Raffoul 2007]
- further papers [Sidorenko 2007, Mitra 2007, Carpenter 2007, Kanno 2007, Yang 2007, Liu 2007, Maher 2007, Adhikari 2008, OHara 2006, Lam 2006, Chattopadhyay 2006, Wong 2007, Hecker 2007, Zaky 2008, Jeon 2008, Yuk 2008, Yang 2008, Park 2008, Mundle 2009, Dyrkheeva 2008, Guay 2008, Futagami 2008, Agger 2008, Zhao 2008, Berquist 2008]
- further papers [Mantha 2008, Kim 2009, Merluzzi 2008, Georgiadis 2008, Garcin 2008, Castillo-Acosta 2009, Bogani 2008, Kim 2010, Bhakat 2009, Fortier 2009, Baldwin 2009, Al-Attar 2010, Chattopadhyay 2010, Barraza-Salas 2010, Harris 2009, Li 2010, Timofeyeva 2009, Lee 2009, Bapat 2010, Curtis 2009, Roberts 2010, Zhang-Akiyama 2009, Barnes 2009, Wu 2010, Simeonov 2009]

References:
[Bailly 1989a] Bailly, V.; Sente, B.; Verly, W.G. Bacteriophage-T4 and Micrococcus luteus UV endonucleases are not endonucleases but beta-elimination and sometimes betadelta-elimination catalysts (1989), Biochem. J., 259, 751-759.
[Kim 1988] Kim, J.; Linn, S. The mechanism of action of E. coli endonuclease III and T4 UV endonuclease (endonuclease V) at AP sites (1988), Nucleic Acids Res., 16, 1135-1141.
[Grafstrom 1982a] Grafstrom, R.H.; Park, L.; Grossman, L. Enzymatic repair of pyrimidine dimer-containing DNA. A 5' dimer DNA glycosylase: 3'-apyrimidinic endonuclease mechanism from Micrococcus luteus (1982), J. Biol. Chem., 257, 13465-13474.
[Whisstock 2000] Whisstock, J.C.; Romero, S.; Gurung, R.; Nandurkar, H.; Ooms, L.M.; Bottomley, S.P.; Mitchell, C.A. The inositol polyphosphate 5-phosphatases and the apurinic/apyrimidinic base excision repair endonucleases share a common mechanism for catalysis (2000), J. Biol. Chem., 275, 37055-37061.
[Hatahet 1994] Hatahet, Z.; Kow, Y.W.; Purmal, A.A.; Cunningham, R.P.; Wallace, S.S. New substrates for old enzymes. 5-Hydroxy-2'-deoxycytidine and 5-hydroxy-2'-deoxyuridine are substrates for Escherichia coli endonuclease III and formamidopyrimidine DNA N-glycosylase, while 5-hydroxy-2'-deoxyuridine is a substrate for uracil DNA N-glycosylase (1994), J. Biol. Chem., 269, 18814-18820.
[Thibodeau 1980a] Thibodeau, L.; Bricteux, S.; Verly, W.G. Purification and properties of the major apurinic/apyrimidinic endodeoxyribonuclease of rat-liver chromatin (1980), Eur. J. Biochem., 110, 379-385.
[Thibodeau 1980b] Thibodeau, L.; Verly, W.G. Cellular localization of the apurinic/apyrimidinic endodeoxyribonucleases in rat liver (1980), Eur. J. Biochem., 107, 555-563.
[Ivanov 1988] Ivanov, V.A.; Tretyak, T.M.; Afonin, Y.N. Excision of apurinic and/or apyrimidinic sites from DNA by nucleolytical enzymes from rat brain (1988), Eur. J. Biochem., 172, 155-159.
[Verly 1981] Verly, W.G.; Colson, P.; Zocchi, G.; Goffin, C.; Liuzzi, M.; Buchsenschmidt, G.; Muller, M. Localization of the phosphoester bond hydrolyzed by the major apurinic/apyrmidinic endodeoxyribonuclease from rat-liver chromatin (1981), Eur. J. Biochem., 118, 195-201.
[Brictreux-Gregoire 1983] Brictreux-Gregoire, S.; Habraken, Y.; Verly, W.G. The apurinic/apyrimidinic endodeoxyribonuclease of rat-liver chromatin (1983), Eur. J. Biochem., 129, 509-517.
[Foury 1982] Foury, F. Endonucleases in yeast mitochondria: apurinic and manganese-stimulated deoxyribonuclease activities in the inner mitochondrial membrane of Saccharomyces cerevisiae. (1982), Eur. J. Biochem., 124, 253-259.
[Talpaert-Borle 1982] Talpaert-Borle, M.; Liuzzi, M. Base-excision repair in carrot cells. Partial purification and characterization of uracil-DNA glycosylase and apurinic/apyrimidinic endodeoxyribonuclease (1982), Eur. J. Biochem., 124, 435-440.
[Sako 1981] Sako, Y.; Uchida, A.; Kadota, H. Apurinic/apyrimidinic endodeoxyribonuclease level during the life cycle of Bacillus subtilis (1981), Agric. Biol. Chem., 45, 337-339.
[Thibodeau 1977] Thibodeau, L.; Verly, W.G. Purification and properties of a plant endonuclease specific for apurinic sites (1977), J. Biol. Chem., 252, 3304-3309.
[Takeshita 1982] Takeshita, M.; Chang, C.N.; Johnson, F.; Will, S.; Grollman, A.P. Oligodeoxynucleotides containing synthetic abasic sites. Model substrates for DNA polymerases and apurinic/apyrimidinic endonucleases (1982), J. Biol. Chem., 262, 10171-10179.
[Sako 1984] Sako, Y.; Uchida, A.; Kadota, H. Isolation and characterization of an apurinic endodeoxyribonuclease from the anaerobic thermophile Desulfotomaculum nigrificans (1984), J. Gen. Microbiol., 130, 1525-1534.
[Bailly 1989b] Bailly, V.; Verly, W.G. AP endonuleases an AP lyases (1989), Nucleic Acids Res., 17, 3617-3618.
[Sachulova 1978] Sachulova, J.; Satava, J.; Veleminsky, J. A barley endonuclease specific for apurinic DNA. Isolation and partial characterization (1978), Eur. J. Biochem., 87, 215-220.
[Nes 1980a] Nes, I.F. Purification and properties of a mouse-cell DNA-repair endonuclease which recognizes lesions in DNA induced byy ultraviolet light, depurination, gamma-rays and OsO4 treatment (1980), Eur. J. Biochem., 112, 161-168.
[Bibor 1978] Bibor, V.; Verly, W.G. Purification and properties of endonuclease specific for apurinic sites of Bacillus stearothermophilus (1978), J. Biol. Chem., 253, 850-855.
[Inoue 1978] Inoue, T.; Kada, T. Purification and properties of a Bacillus subtilis endonuclease specific for apurinic sites in DNA (1978), J. Biol. Chem., 253, 8559-8563.
[Shaper 1982] Shaper, N.L.; Grafstrom, R.H.; Grossman, L. Human placental apurinic/apyrimidinic endonuclease. Its isolation and characterization (1982), J. Biol. Chem., 257, 13455-13458.
[Armel 1984] Armel, P.R.; Wallace, S.S. DNA repair in Saccharomyces, purification and characterization of apurinic endonuleases (1984), J. Bacteriol., 160, 895-902.
[Spiering 1986] Spiering, A.L.; Deutsch, W.A. Drosophila apurinic/apyrimidinic DNA endonucleases. Characterization of mechanism of action and demonstration of a novel type of enzyme activation (1986), J. Biol. Chem., 261, 3222-3228.
[Sako 1980] Sako, Y.; Uchida, A.; Kadota, H. Isolation Isolation and characterization of a magnesium-deoendebt apurinic sites specific endodeoxyribonuclease from BAcillus subtilis (1980), Agric. Biol. Chem., 44, 567-574.
[Frost 1984] Frost, B.F.; Small, G.D. Partial purification and characterization of the major endonuclease from Chlamydomonas reinhardtii (1984), Biochim. Biophys. Acta, 782, 170-176.
[Nes 1980b] Nes, I.F. Purification and characterization of an endonuclease specific for sites in DNA from a permanently established mouse palsmocytoma cell line (1980), Nucleic Acids Res., 8, 1575-1589.
[Doetsch 1986] Doetsch, P.W.; Helland, D.E.; Haseltine, W.A. Mechanism of action of a mammalian DNA repair endonuclease (1986), Biochemistry, 25, 2212-2220.
[Warner 1981] Warner, H.R.; Persson, M.L.; Bensen, R.J.; Mosbaugh, D.W.; Linn, S. Selective inhibition by harmane of apurinic/apyrimidinic endonuclease activity of phage T4-induced UV endonuclease (1981), Nucleic Acids Res., 9, 6083-6092.
[Malvy 1990] Malvy, C.; Pierre, J.; Lefrancois, M.; Markovits, J.; Garbay, C.; Roques, B. Low concentrations of acridine dimers ihibit Microsoccus AP endonuclease through interaction with apurinic sites in DNA (1990), Chem. Biol. Interact., 73, 249-260.
[Grafstrom 1982b] Grafstrom, R.H.; Shaper, N.L.; Grossman, L. Human placental apurinic/apyrimidinic endonuclease. Mechanism of action (1982), J. Biol. Chem., 257, 13459-13464.
[Beloglazova 1997] Beloglazova, N.G.; Petruseva, I.O.; Bulychev, N.V.; Maksakova, G.A.; Johnson, F.; Nevinskii, G.A. Isolation and substrate specificity of apurinic/apyrimidinic endonuclease from human placenta (1997), Mol. Biol., 31, 946-951.
[Chaudhry 1997] Chaudhry, M.A.; Weinfeld, M. Reactivity of human apurinic/apyrimidinic endonuclease and Escherichia coli exonuclease III with bistranded abasic sites in DNA (1997), J. Biol. Chem., 272, 15650-15655.
[Chaudhry 1995] Chaudhry, M.A.; Weinfeld, M. The action of Escherichia coli endonuclease III on multiply damaged sites in DNA (1995), J. Mol. Biol., 249, 914-922.
[Eide 2001] Eide, L.; Luna, L.; Gustad, E.C.; Henderson, P.T.; Essigmann, J.M.; Demple, B.; Seeberg, E. Human endonuclease III acts preferentially on DNA damage opposite guanine residues in DNA (2001), Biochemistry, 40, 6653-6659.
[Grosch 1999] Grosch, S.; Kaina, B. Transcriptional activation of apurinic/apyrimidinic endonuclease (Ape, Ref-1) by oxidative stress requires CREB (1999), Biochem. Biophys. Res. Commun., 261, 859-863.
[Ishchenko 2003] Ishchenko, A.A.; Sanz, G.; Privezentzev, C.V.; Maksimenko, A.V.; Saparbaev, M. Characterisation of new substrate specificities of Escherichia coli and Saccharomyces cerevisiae AP endonucleases (2003), Nucleic Acids Res., 31, 6344-6353.
[Lebedeva 2002] Lebedeva, N.A.; Khodyreva, S.N.; Favre, A.; Lavrik, O.I. AP endonuclease 1 has no biologically significant 3'->5'-exonuclease activity (2002), Biochem. Biophys. Res. Commun., 300, 182-187.
[Lucas 1999] Lucas, J.A.; Masuda, Y.; Bennett, R.A.O.; Strauss, N.S.; Strauss, P.R. Single-turnover analysis of mutant human apurinic/apyrimidinic endonuclease (1999), Biochemistry, 38, 4958-4964.
[Marenstein 2003] Marenstein, D.R.; Chan, M.K.; Altamirano, A.; Basu, A.K.; Boorstein, R.J.; Cunningham, R.P.; Teebor, G.W. Substrate specificity of human endonuclease III (hNTH1). Effect of human APE1 on hNTH1 activity (2003), J. Biol. Chem., 278, 9005-9012.
[Meadows 2003] Meadows, K.L.; Song, B.; Doetsch, P.W. Characterization of AP lyase activities of Saccharomyces cerevisiae Ntg1p and Ntg2p: implications for biological function (2003), Nucleic Acids Res., 31, 5560-5567.
[Mguyen 2000] Mguyen, L.H.; Barsky, D.; Erzberger, J.P.; Wilson, D.M., 3rd Mapping the protein-DNA interface and the metal-binding site of the major human apurinic/apyrimidinic endonuclease (2000), J. Mol. Biol., 298, 447-459.
[Micolas 1998] Micolas, E.; Beggs, J.M.; Haltiwanger, B.M.; Taraschi, T.F. A new class of DNA glycosylase/apurinic/apyrimidinic lyases that act on specific adenines in single-stranded DNA (1998), J. Biol. Chem., 273, 17216-17220.
[Pope 2002] Pope, M.A.; Porello, S.L.; David, S.S. Escherichia coli apurinic-apyrimidinic endonucleases enhance the turnover of the adenine glycosylase MutY with G:A substrates (2002), J. Biol. Chem., 277, 22605-22615.
[Purmal 1996] Purmal, A.A.; Rabow, L.E.; Lampman, G.W.; Cunningham, R.P.; Kow, Y.W. A common mechanism of action for the N-glycosylase activity of DNA N-glycosylase/AP lyases from E. coli and T4 (1996), Mutat. Res., 364, 193-207.
[Tom 2001] Tom, S.; Ranalli, T.A.; Podust, V.N.; Bambara, R.A. Regulatory roles of p21 and apurinic/apyrimidinic endonuclease 1 in base excision repair (2001), J. Biol. Chem., 276, 48781-48789.
[Unk 2000] Unk, I.; Haracska, L.; Johnson, R.E.; Prakash, S.; Prakash, L. Apurinic endonuclease activity of yeast Apn2 protein (2000), J. Biol. Chem., 275, 22427-22434.
[Xu 2003] Xu, Y.j.; DeMott, M.S.; Hwang, J.T.; Greenberg, M.M.; Demple, B. Action of human apurinic endonuclease (Ape1) on C1'-oxidized deoxyribose damage in DNA (2003), DNA Repair, 2, 175-185.
[Xu 1998] Xu, Y.j.; Kim, E.Y.; Demple, B. Excision of C-4'-oxidized deoxyribose lesions from double-stranded DNA by human apurinic/apyrimidinic endonuclease (Ape1 protein) and DNA polymerase b (1998), J. Biol. Chem., 273, 28837-28844.
[Yoshida 2003] Yoshida, A.; Ueda, T. Human AP endonuclease possesses a significant activity as major 3'-5' exonuclease in human leukemia cells (2003), Biochem. Biophys. Res. Commun., 310, 522-528.
[You 1998] You, H.J.; Swanson, R.L.; Doetsch, P.W. Saccharomyces cerevisiae possesses two functional homologues of Escherichia coli endonuclease III (1998), Biochemistry, 37, 6033-6040.
[Grafstrom 1982c] Grafstrom, R.H.; Park, L.; Grossman, L. Enzymatic repair of pyrimidine dimer-containing DNA. A 5' dimmer DNA glycosylase: 3'apyrimidinic endonuclease mechanism from Micrococcus luteus (1982), J. Biol. Chem., 257, 13456-13474.
[Luo 2004] Luo, M.; Kelley, M.R. Inhibition of the human apurinic/apyrimidinic endonuclease (APE1) repair activity and sensitization of breast cancer cells to DNA alkylating agents with lucanthone (2004), Anticancer Res., 24, 2127-2134.
[Greenberg 2004] Greenberg, M.M.; Weledji, Y.N.; Kim, J.; Bales, B.C. Repair of oxidized abasic sites by exonuclease III, endonuclease IV, and endonuclease III (2004), Biochemistry, 43, 8178-8183.
[Mundle 2004] Mundle, S.T.; Fattal, M.H.; Melo, L.F.; Coriolan, J.D.; O'Regan, N.E.; Strauss, P.R. Novel role of tyrosine in catalysis by human AP endonuclease 1 (2004), DNA Repair, 3, 1447-1455.
[Lindahl 2004] Lindahl, T.; Verly, W.G.; Paquette, Y. Inroads into base excision repair I. The discovery of apurinic/apyrimidinic (AP) endonuclease. "An endonuclease for depurinated DNA in Escherichia coli B," Canadian Journal of Biochemistry, 1972 (2004), DNA Repair, 3, 1522-1530.
[Marenstein 2004] Marenstein, D.R.; Wilson, D.M., 3rd; Teebor, G.W. Human AP endonuclease (APE1) demonstrates endonucleolytic activity against AP sites in single-stranded DNA (2004), DNA Repair, 3, 527-533.
[Cistulli 2004] Cistulli, C.; Lavrik, O.I.; Prasad, R.; Hou, E.; Wilson, S.H. AP endonuclease and poly(ADP-ribose) polymerase-1 interact with the same base excision repair intermediate (2004), DNA Repair, 3, 581-591.
[Shatilla 2005] Shatilla, A.; Leduc, A.; Yang, X.; Ramotar, D. Identification of two apurinic/apyrimidinic endonucleases from Caenorhabditis elegans by cross-species complementation (2005), DNA Repair, 4, 655-670.
[Ali 2005] Ali, M.M.; Hazra, T.K.; Hong, D.; Kow, Y.W. Action of human endonucleases III and VIII upon DNA-containing tandem dihydrouracil (2005), DNA Repair, 4, 679-686.
[Salas-Pacheco 2005] Salas-Pacheco, J.M.; Setlow, B.; Setlow, P.; Pedraza-Reyes, M. Role of the Nfo (YqfS) and ExoA apurinic/apyrimidinic endonucleases in protecting Bacillus subtilis spores from DNA damage (2005), J. Bacteriol., 187, 7374-7381.
[Katafuchi 2004] Katafuchi, A.; Nakano, T.; Masaoka, A.; Terato, H.; Iwai, S.; Hanaoka, F.; Ide, H. Differential specificity of human and Escherichia coli endonuclease III and VIII homologues for oxidative base lesions (2004), J. Biol. Chem., 279, 14464-14471.
[Watanabe 2005] Watanabe, T.; Blaisdell, J.O.; Wallace, S.S.; Bond, J.P. Engineering functional changes in Escherichia coli endonuclease III based on phylogenetic and structural analyses (2005), J. Biol. Chem., 280, 34378-34384.
[Xia 2005] Xia, L.; Zheng, L.; Lee, H.W.; Bates, S.E.; Federico, L.; Shen, B.; O'Connor, T.R. Human 3-methyladenine-DNA glycosylase: effect of sequence context on excision, association with PCNA, and stimulation by AP endonuclease (2005), J. Mol. Biol., 346, 1259-1274.
[Gallego 2005] Gallego, C.; Estevez, A.M.; Farez, E.; Ruiz-Perez, L.M.; Gonzalez-Pacanowska, D. Overexpression of AP endonuclease protects Leishmania major cells against methotrexate induced DNA fragmentation and hydrogen peroxide (2005), Mol. Biochem. Parasitol., 141, 191-197.
[Wang 2004] Wang, D.; Luo, M.; Kelley, M.R. Human apurinic endonuclease 1 (APE1) expression and prognostic significance in osteosarcoma: enhanced sensitivity of osteosarcoma to DNA damaging agents using silencing RNA APE1 expression inhibition (2004), Mol. Cancer Ther., 3, 679-686.
[Beloglazova 2004] Beloglazova, N.G.; Kirpota, O.O.; Starostin, K.V.; Ishchenko, A.A.; Yamkovoy, V.I.; Zharkov, D.O.; Douglas, K.T.; Nevinsky, G.A. Thermodynamic, kinetic and structural basis for recognition and repair of abasic sites in DNA by apurinic/apyrimidinic endonuclease from human placenta (2004), Nucleic Acids Res., 32, 5134-5146.
[Gros 2004] Gros, L.; Ishchenko, A.A.; Ide, H.; Elder, R.H.; Saparbaev, M.K. The major human AP endonuclease (Ape1) is involved in the nucleotide incision repair pathway (2004), Nucleic Acids Res., 32, 73-81.
[Sukhanova 2005] Sukhanova, M.V.; Khodyreva, S.N.; Lebedeva, N.A.; Prasad, R.; Wilson, S.H.; Lavrik, O.I. Human base excision repair enzymes apurinic/apyrimidinic endonuclease 1 (APE1), DNA polymerase b and poly(ADP-ribose) polymerase 1: interplay between strand-displacement DNA synthesis and proofreading exonuclease activity (2005), Nucleic Acids Res., 33, 1222-1229.
[Chang 2005] Chang, I.Y.; Kim, S.H.; Cho, H.J.; Lee do, Y.; Kim, M.H.; Chung, M.H.; You, H.J. Human AP endonuclease suppresses DNA mismatch repair activity leading to microsatellite instability (2005), Nucleic Acids Res., 33, 5073-5081.
[Doi 2006] Doi, Y.; Katafuchi, A.; Fujiwara, Y.; Hitomi, K.; Tainer, J.A.; Ide, H.; Iwai, S. Synthesis and characterization of oligonucleotides containing 2'-fluorinated thymidine glycol as inhibitors of the endonuclease III reaction (2006), Nucleic Acids Res., 34, 1540-1551.
[Izumi 2005] Izumi, T.; Brown, D.B.; Naidu, C.V.; Bhakat, K.K.; Macinnes, M.A.; Saito, H.; Chen, D.J.; Mitra, S. Two essential but distinct functions of the mammalian abasic endonuclease (2005), Proc. Natl. Acad. Sci. USA, 102, 5739-5743.
[Dyrkheeva 2006] Dyrkheeva, N.S.; Lomzov, A.A.; Pyshnyi, D.V.; Khodyreva, S.N.; Lavrik, O.I. Efficiency of exonucleolytic action of apurinic/apyrimidinic endonuclease 1 towards matched and mismatched dNMP at the 3 terminus of different oligomeric DNA structures correlates with thermal stability of DNA duplexes (2006), Biochim. Biophys. Acta, 1764, 699-706.
[Kaneda 2006] Kaneda, K.; Ohishi, K.; Sekiguchi, J.; Shida, T. Characterization of the AP endonucleases from Thermoplasma volcanium and Lactobacillus plantarum: Contributions of two important tryptophan residues to AP site recognition (2006), Biosci. Biotechnol. Biochem., 70, 2213-2221.
[Raffoul 2007] Raffoul, J.J.; Banerjee, S.; Singh-Gupta, V.; Knoll, Z.E.; Fite, A.; Zhang, H.; Abrams, J.; Sarkar, F.H.; Hillman, G.G. Down-regulation of apurinic/apyrimidinic endonuclease 1/redox factor-1 expression by soy isoflavones enhances prostate cancer radiotherapy in vitro and in vivo (2007), Cancer Res., 67, 2141-2149.
[Sidorenko 2007] Sidorenko, V.S.; Nevinsky, G.A.; Zharkov, D.O. Mechanism of interaction between human 8-oxoguanine-DNA glycosylase and AP endonuclease (2007), DNA Repair, 6, 317-328.
[Mitra 2007] Mitra, S.; Izumi, T.; Boldogh, I.; Bhakat, K.K.; Chattopadhyay, R.; Szczesny, B. Intracellular trafficking and regulation of mammalian AP-endonuclease 1 (APE1), an essential DNA repair protein (2007), DNA Repair, 6, 461-469.
[Carpenter 2007] Carpenter, E.P.; Corbett, A.; Thomson, H.; Adacha, J.; Jensen, K.; Bergeron, J.; Kasampalidis, I.; Exley, R.; Winterbotham, M.; Tang, C.; Baldwin, G.S.; Freemont, P. AP endonuclease paralogues with distinct activities in DNA repair and bacterial pathogenesis (2007), EMBO J., 26, 1363-1372.
[Kanno 2007] Kanno, S.; Kuzuoka, H.; Sasao, S.; Hong, Z.; Lan, L.; Nakajima, S.; Yasui, A. A novel human AP endonuclease with conserved zinc-finger-like motifs involved in DNA strand break responses (2007), EMBO J., 26, 2094-2103.
[Yang 2007] Yang, B.; Chen, K.; Zhang, C.; Huang, S.; Zhang, H. Virion-associated uracil DNA glycosylase-2 and apurinic/apyrimidinic endonuclease are involved in the degradation of APOBEC3G-edited nascent HIV-1 DNA (2007), J. Biol. Chem., 282, 11667-11675.
[Liu 2007] Liu, Y.; Prasad, R.; Beard, W.A.; Kedar, P.S.; Hou, E.W.; Shock, D.D.; Wilson, S.H. Coordination of steps in single-nucleotide base excision repair mediated by apurinic/apyrimidinic endonuclease 1 and DNA polymerase beta (2007), J. Biol. Chem., 282, 13532-13541.
[Maher 2007] Maher, R.L.; Bloom, L.B. Pre-steady-state kinetic characterization of the AP endonuclease activity of human AP endonuclease 1 (2007), J. Biol. Chem., 282, 30577-30585.
[Adhikari 2008] Adhikari, S.; Uren, A.; Roy, R. Dipole-dipole interaction stabilizes the transition state of apurinic/apyrimidinic endonuclease-abasic site interaction (2008), J. Biol. Chem., 283, 1334-1339.
[OHara 2006] OHara, A.M.; Bhattacharyya, A.; Mifflin, R.C.; Smith, M.F.; Ryan, K.A.; Scott, K.G.; Naganuma, M.; Casola, A.; Izumi, T.; Mitra, S.; Ernst, P.B.; Crowe, S.E. Interleukin-8 induction by Helicobacter pylori in gastric epithelial cells is dependent on apurinic/apyrimidinic endonuclease-1/redox factor-1 (2006), J. Immunol., 177, 7990-7999.
[Lam 2006] Lam, W.; Park, S.Y.; Leung, C.H.; Cheng, Y.C. Apurinic/apyrimidinic endonuclease-1 protein level is associated with the cytotoxicity of L-configuration deoxycytidine analogs (troxacitabine and beta-L-2,3-dideoxy-2,3-didehydro-5-fluorocytidine) but not D-configuration deoxycytidine analogs (2006), Mol. Pharmacol., 69, 1607-1614.
[Chattopadhyay 2006] Chattopadhyay, R.; Wiederhold, L.; Szczesny, B.; Boldogh, I.; Hazra, T.K.; Izumi, T.; Mitra, S. Identification and characterization of mitochondrial abasic (AP)-endonuclease in mammalian cells (2006), Nucleic Acids Res., 34, 2067-2076.
[Wong 2007] Wong, H.K.; Muftuoglu, M.; Beck, G.; Imam, S.Z.; Bohr, V.A.; Wilson, D.M. Cockayne syndrome B protein stimulates apurinic endonuclease 1 activity and protects against agents that introduce base excision repair intermediates (2007), Nucleic Acids Res., 35, 4103-4113.
[Hecker 2007] Hecker, A.; Leulliot, N.; Gadelle, D.; Graille, M.; Justome, A.; Dorlet, P.; Brochier, C.; Quevillon-Cheruel, S.; Le Cam, E.; van Tilbeurgh, H.; Forterre, P. An archaeal orthologue of the universal protein Kae1 is an iron metalloprotein which exhibits atypical DNA-binding properties and apurinic-endonuclease activity in vitro (2007), Nucleic Acids Res., 35, 6042-6051.
[Zaky 2008] Zaky, A.; Busso, C.; Izumi, T.; Chattopadhyay, R.; Bassiouny, A.; Mitra, S.; Bhakat, K.K. Regulation of the human AP-endonuclease (APE1/Ref-1) expression by the tumor suppressor p53 in response to DNA damage (2008), Nucleic Acids Res., 36, 1555-1566.
[Jeon 2008] Jeon, B.H.; Irani, K. APE1/Ref-1: Versatility in Progress (2008), Antioxid. Redox Signal., 11, 571-573.
[Yuk 2008] Yuk, J.M.; Yang, C.S.; Shin, D.M.; Kim, K.K.; Lee, S.K.; Song, Y.J.; Lee, H.M.; Cho, C.H.; Jeon, B.H.; Jo, E.K. A Dual Regulatory Role of Apurinic/apyrimidinic Endonuclease 1/Redox Factor-1 in HMGB1-induced Inflammatory Responses (2008), Antioxid. Redox Signal., 11, 575-587.
[Yang 2008] Yang, S.; Meyskens, F.L. Apurinic/apyrimidinic endonuclease /redox effector factor-1 (APE/Ref-1) a unique target for the prevention and treatment of human melanoma (2008), Antioxid. Redox Signal., 11, 639-650.
[Park 2008] Park, W.S.; Ko, E.A.; Jung, I.D.; Son, Y.K.; Kim, H.K.; Kim, N.; Park, S.Y.; Hong, K.W.; Park, Y.M.; Choi, T.H.; Han, J. APE1/Ref-1 promotes the effect of angiotensin II on Ca2+-activated K+ channel in human endothelial cells via suppression of NADPH oxidase (2008), Arch. Pharm. Res., 31, 1291-1301.
[Mundle 2009] Mundle, S.T.; Delaney, J.C.; Essigmann, J.M.; Strauss, P.R. Enzymatic mechanism of human apurinic/apyrimidinic endonuclease against a THF AP site model substrate (2009), Biochemistry, 48, 19-26.
[Dyrkheeva 2008] Dyrkheeva, N.S.; Khodyreva, S.N.; Lavrik, O.I. Interaction of APE1 and other repair proteins with DNA duplexes imitating intermediates of DNA repair and replication (2008), Biochemistry (Moscow), 73, 261-272.
[Guay 2008] Guay, D.; Garand, C.; Reddy, S.; Schmutte, C.; Lebel, M. The human endonuclease III enzyme is a relevant target to potentiate cisplatin cytotoxicity in Y-box-binding protein-1 overexpressing tumor cells (2008), Cancer Sci., 99, 762-769.
[Futagami 2008] Futagami, S.; Hiratsuka, T.; Shindo, T.; Horie, A.; Hamamoto, T.; Suzuki, K.; Kusunoki, M.; Miyake, K.; Gudis, K.; Crowe, S.E.; Tsukui, T.; Sakamoto, C. Expression of apurinic/apyrimidinic endonuclease-1 (APE-1) in H. pylori-associated gastritis, gastric adenoma, and gastric cancer (2008), Helicobacter, 13, 209-218.
[Agger 2008] Agger, S.A.; Lopez-Gallego, F.; Hoye, T.R.; Schmidt-Dannert, C. Identification of sesquiterpene synthases from Nostoc punctiforme PCC 73102 and Nostoc sp. strain PCC 7120 (2008), J. Bacteriol., 190, 6084-6096.
[Zhao 2008] Zhao, J.; Gao, F.; Zhang, Y.; Wei, K.; Liu, Y.; Deng, X. Bcl2 inhibits abasic site repair by down-regulating APE1 endonuclease activity (2008), J. Biol. Chem., 283, 9925-9932.
[Berquist 2008] Berquist, B.R.; McNeill, D.R.; Wilson, D.M. Characterization of abasic endonuclease activity of human Ape1 on alternative substrates, as well as effects of ATP and sequence context on AP site incision (2008), J. Mol. Biol., 379, 17-27.
[Mantha 2008] Mantha, A.K.; Oezguen, N.; Bhakat, K.K.; Izumi, T.; Braun, W.; Mitra, S. Unusual role of a cysteine residue in substrate binding and activity of human AP-endonuclease 1 (2008), J. Mol. Biol., 379, 28-37.
[Kim 2009] Kim, M.H.; Kim, H.B.; Acharya, S.; Sohn, H.M.; Jun, J.Y.; Chang, I.Y.; You, H.J. Ape1/Ref-1 induces GDNF responsiveness by upregulating GFRalpha1 expression (2009), Mol. Cell. Biol., 29, 2264-2277.
[Merluzzi 2008] Merluzzi, S.; Gri, G.; Gattei, V.; Pagano, M.; Pucillo, C. APE/Ref-1 makes fine-tuning of CD40-induced B cell proliferation (2008), Mol. Immunol., 45, 3731-3739.
[Georgiadis 2008] Georgiadis, M.M.; Luo, M.; Gaur, R.K.; Delaplane, S.; Li, X.; Kelley, M.R. Evolution of the redox function in mammalian apurinic/apyrimidinic endonuclease (2008), Mutat. Res., 643, 54-63.
[Garcin 2008] Garcin, E.D.; Hosfield, D.J.; Desai, S.A.; Haas, B.J.; Bjoeras, M.; Cunningham, R.P.; Tainer, J.A. DNA apurinic-apyrimidinic site binding and excision by endonuclease IV (2008), Nat. Struct. Mol. Biol., 15, 515-522.
[Castillo-Acosta 2009] Castillo-Acosta, V.M.; Ruiz-Perez, L.M.; Yang, W.; Gonzalez-Pacanowska, D.; Vidal, A.E. Identification of a residue critical for the excision of 3-blocking ends in apurinic/apyrimidinic endonucleases of the Xth family (2009), Nucleic Acids Res., 37, 1829-1842.
[Bogani 2008] Bogani, F.; Boehmer, P.E. The replicative DNA polymerase of herpes simplex virus 1 exhibits apurinic/apyrimidinic and 5-deoxyribose phosphate lyase activities (2008), Proc. Natl. Acad. Sci. USA, 105, 11709-11714.
[Kim 2010] Kim, S.E.; Gorrell, A.; Rader, S.D.; Lee, C.H. Endoribonuclease activity of human apurinic/apyrimidinic endonuclease 1 revealed by a real-time fluorometric assay (2010), Anal. Biochem., 398, 69-75.
[Bhakat 2009] Bhakat, K.; Mantha, A.; Mitra, S. Transcriptional regulatory functions of mammalian AP-endonuclease (APE1/Ref-1), an essential multifunctional protein (2009), Antioxid. Redox Signal., 11, 621-637.
[Fortier 2009] Fortier, S.; Yang, X.; Wang, Y.; Bennett, R.A.; Strauss, P.R. Base excision repair in early zebrafish development: evidence for DNA polymerase switching and standby AP endonuclease activity (2009), Biochemistry, 48, 5396-5404.
[Baldwin 2009] Baldwin, M.R.; OBrien, P.J. Human AP endonuclease 1 stimulates multiple-turnover base excision by alkyladenine DNA glycosylase (2009), Biochemistry, 48, 6022-6033.
[Al-Attar 2010] Al-Attar, A.; Gossage, L.; Fareed, K.R.; Shehata, M.; Mohammed, M.; Zaitoun, A.M.; Soomro, I.; Lobo, D.N.; Abbotts, R.; Chan, S.; Madhusudan, S. Human apurinic/apyrimidinic endonuclease (APE1) is a prognostic factor in ovarian, gastro-oesophageal and pancreatico-biliary cancers (2010), Br. J. Cancer, 102, 704-709.
[Chattopadhyay 2010] Chattopadhyay, R.; Bhattacharyya, A.; Crowe, S.E. Dual regulation by apurinic/apyrimidinic endonuclease-1 inhibits gastric epithelial cell apoptosis during Helicobacter pylori infection (2010), Cancer Res., 70, 2799-2808.
[Barraza-Salas 2010] Barraza-Salas, M.; Ibarra-Rodriguez, J.R.; Mellado, S.J.; Salas-Pacheco, J.M.; Setlow, P.; Pedraza-Reyes, M. Effects of forespore-specific overexpression of apurinic/apyrimidinic endonuclease Nfo on the DNA-damage resistance properties of Bacillus subtilis spores (2010), FEMS Microbiol. Lett., 302, 159-165.
[Harris 2009] Harris, J.L.; Jakob, B.; Taucher-Scholz, G.; Dianov, G.L.; Becherel, O.J.; Lavin, M.F. Aprataxin, poly-ADP ribose polymerase 1 (PARP-1) and apurinic endonuclease 1 (APE1) function together to protect the genome against oxidative damage (2009), Hum. Mol. Genet., 18, 4102-4117.
[Li 2010] Li, M.; Zhong, Z.; Zhu, J.; Xiang, D.; Dai, N.; Cao, X.; Qing, Y.; Yang, Z.; Xie, J.; Li, Z.; Baugh, L.; Wang, G.; Wang, D. Identification and characterization of mitochondrial targeting sequence of human apurinic/apyrimidinic endonuclease 1 (2010), J. Biol. Chem., 285, 14871-14881.
[Timofeyeva 2009] Timofeyeva, N.A.; Koval, V.V.; Knorre, D.G.; Zharkov, D.O.; Saparbaev, M.K.; Ishchenko, A.A.; Fedorova, O.S. Conformational dynamics of human AP endonuclease in base excision and nucleotide incision repair pathways (2009), J. Biomol. Struct. Dyn., 26, 637-652.
[Lee 2009] Lee, H.M.; Yuk, J.M.; Shin, D.M.; Yang, C.S.; Kim, K.K.; Choi, D.K.; Liang, Z.L.; Kim, J.M.; Jeon, B.H.; Kim, C.D.; Lee, J.H.; Jo, E.K. Apurinic/apyrimidinic endonuclease 1 is a key modulator of keratinocyte inflammatory responses (2009), J. Immunol., 183, 6839-6848.
[Bapat 2010] Bapat, A.; Glass, L.S.; Luo, M.; Fishel, M.L.; Long, E.C.; Georgiadis, M.M.; Kelley, M.R. Novel small molecule inhibitor of Ape1 endonuclease blocks proliferation and reduces viability of glioblastoma cells (2010), J. Pharmacol. Exp. Ther., 334, 988-998.
[Curtis 2009] Curtis, C.D.; Thorngren, D.L.; Ziegler, Y.S.; Sarkeshik, A.; Yates, J.R.; Nardulli, A.M. Apurinic/apyrimidinic endonuclease 1 alters estrogen receptor activity and estrogen-responsive gene expression (2009), Mol. Endocrinol., 23, 1346-1359.
[Roberts 2010] Roberts, S.A.; Strande, N.; Burkhalter, M.D.; Strom, C.; Havener, J.M.; Hasty, P.; Ramsden, D.A. Ku is a 5-dRP/AP lyase that excises nucleotide damage near broken ends (2010), Nature, 464, 1214-1217.
[Zhang-Akiyama 2009] Zhang-Akiyama, Q.M.; Morinaga, H.; Kikuchi, M.; Yonekura, S.; Sugiyama, H.; Yamamoto, K.; Yonei, S. KsgA, a 16S rRNA adenine methyltransferase, has a novel DNA glycosylase/AP lyase activity to prevent mutations in Escherichia coli (2009), Nucleic Acids Res., 37, 2116-2125.
[Barnes 2009] Barnes, T.; Kim, W.C.; Mantha, A.K.; Kim, S.E.; Izumi, T.; Mitra, S.; Lee, C.H. Identification of apurinic/apyrimidinic endonuclease 1 (APE1) as the endoribonuclease that cleaves c-myc mRNA (2009), Nucleic Acids Res., 37, 3946-3958.
[Wu 2010] Wu, H.H.; Cheng, Y.W.; Chang, J.T.; Wu, T.C.; Liu, W.S.; Chen, C.Y.; Lee, H. Subcellular localization of apurinic endonuclease 1 promotes lung tumor aggressiveness via NF-kappaB activation (2010), Oncogene, 29, 4330-4340.
[Simeonov 2009] Simeonov, A.; Kulkarni, A.; Dorjsuren, D.; Jadhav, A.; Shen, M.; McNeill, D.R.; Austin, C.P.; Wilson, D.M. Identification and characterization of inhibitors of human apurinic/apyrimidinic endonuclease APE1 (2009), PLoS ONE, 4, e5740.